Reaction: deguelin = tephrosin
Not balanced or not checked.
Compounds:
- deguelin (MNXM11311; chebi:4357), C23H22O6, charge 0, SMILES COC1=CC2=C(C=C1OC)[C@@H]1C(=O)C3=C(O[C@@H]1CO2)C1=C(C=C3)OC(C)(C)C=C1
- tephrosin (MNXM22006; chebi:9442), C23H22O7, charge 0, SMILES COC1=CC2=C(C=C1OC)[C@]1(O)C(=O)C3=CC=C4OC(C)(C)C=CC4=C3O[C@@H]1CO2

The same reaction in each source database:
- MetaCyc: deguelin => tephrosin
- ModelSEED: Deguelin = Tephrosin

Names: RXN-11207.c

Source identifiers: MetaCyc RXN-11207, ModelSEED rxn21495
MetaNetX MNXR116782
